Gene set: RIDER_PKL_UP
Species: Arabidopsis thaliana
Database: PlantGSEA
Description: Up-regulated on exhibit PKL-dependent transcription based on the criteria (Pkl vs. Wt p < 0.05 ?? Upkl vs. Uwt p < 0.05) and for which the corresponding transcript level is elevated two-fold or more in pkl seeds in both the absence and presence of uniconazole-P. (Table S1a PubmedID:12834400)
Collection: Literature

Genes (52):
NAI1, WLIM2a, RPT2, DIR6, AT2G15830, AT1G23750, JAL31, PAL1, AT2G35880, CDKB1;1, TT4, ZIP4, AT2G43150, AT2G17320, FLA7, PBP1, NSP4, AT1G62480, AT4G25900, WRKY11, INT4, FER1, SAH7, HB1, UGT84A1,
AT4G17260, AT5G64120, GRP-3, AT4G23420, CUL3, HSP17.6A, AT4G33560, CYP96A3, ChiC, AT1G13930, AT1G62500, HY5, LOX1, HSP17.4, AT2G25450, AT2G22080, AT2G43480, GSTF10, AT2G29500, XTH33, ERD9, SESA1, AT2G35810, GASA1, AT1G09460,
AT4G24130, CIPK7
